Phospholipid metabolism in Anaplasma marginale (strain St. Maries)

Class: Lipid metabolism

Member: Phosphate acyltransferase, gene plsX (AM870), UniProt Q5PA97, EC 2.3.1.274
  a fatty acyl-[ACP] + phosphate = an acyl phosphate + holo-[ACP] [RHEA:42292]
  Location: Cytoplasm
  Evidence for the pathway: by sequence model
Member: Glycerol-3-phosphate acyltransferase, gene plsY (AM1298), UniProt Q5P9D8, EC 2.3.1.275
  an acyl phosphate + sn-glycerol 3-phosphate = a 1-acyl-sn-glycero-3-phosphate + phosphate [RHEA:34075]
  Location: Cell inner membrane; Multi-pass membrane protein
  Function: Catalyzes the transfer of an acyl group from acyl-phosphate (acyl-PO(4)) to glycerol-3-phosphate (G3P) to form lysophosphatidic acid (LPA). This enzyme utilizes acyl-phosphate as fatty acyl donor, but not acyl-CoA or acyl-ACP.
  Evidence for the pathway: by sequence model
